dact2 (ZFIN:ZDB-GENE-030131-9975)
GO-CAM causal activity model. Organism: Danio rerio.

Annotated activities:
- dact2 acts causally upstream of or within mesoderm morphogenesis [PMID 15459392]
- dact2 acts causally upstream of or within Wnt signaling pathway [PMID 15539487]
- dact2 has protein binding [PMID 15459392]